MNXR196802: reaction in the MetaNetX namespace

Reaction: 2 D-glucose + ginsenoside F2 = (20S)-ginsenoside Rb1 + 2 H2O
Mass and charge balanced.
Compounds:
- D-glucose (MNXM1364061; chebi:4167), C6H12O6, charge 0, SMILES OC[C@H]1OC(O)[C@H](O)[C@@H](O)[C@@H]1O
- ginsenoside F2 (MNXM1371025; seedM:cpd23237), C42H72O13, charge 0, SMILES CC(C)=CCCC(C)(O[C@@H]1O[C@H](CO)[C@@H](O)[C@H](O)[C@H]1O)[C@H]1CC[C@]2(C)[C@@H]1[C@H](O)C[C@H]1[C@@]3(C)CC[C@H](O[C@@H]4O[C@H](CO)[C@@H](O)[C@H](O)[C@H]4O)C(C)(C)[C@@H]3CC[C@]12C
- (20S)-ginsenoside Rb1 (MNXM726318; chebi:67989), C54H92O23, charge 0, SMILES CC(C)=CCC[C@](C)(O[C@@H]1O[C@H](CO[C@@H]2O[C@H](CO)[C@@H](O)[C@H](O)[C@H]2O)[C@@H](O)[C@H](O)[C@H]1O)[C@H]1CC[C@]2(C)[C@@H]1[C@H](O)C[C@@H]1[C@@]3(C)CC[C@H](O[C@@H]4O[C@H](CO)[C@@H](O)[C@H](O)[C@H]4O[C@@H]4O[C@H](CO)[C@@H](O)[C@H](O)[C@H]4O)C(C)(C)[C@@H]3CC[C@]12C
- H2O (WATER; mnx:WATER), H2O, charge 0, SMILES [H]O[H]

The same reaction in each source database:
- ModelSEED rxn48113: 2 H2O + ginsenoside Rb1 = 2 D-Glucose + ginsenoside F2
